# Protoheme IX farnesyltransferase (gene CTAB, UniProt Q2GDE4, HMDBP13644); also called Heme B farnesyltransferase, Heme O synthase

Organism: Ehrlichia sennetsu str. Miyayama
EC: 2.5.1.141
Specific function: Converts heme B (protoheme IX) to heme O by substitution of the vinyl group on carbon 2 of heme B porphyrin ring with a hydroxyethyl farnesyl side group.
Domains: UbiA (PF01040)

## Pathways
Biosynthesis of cofactors (map01240); Biosynthesis of secondary metabolites (map01110); heme O biosynthesis; Oxidative phosphorylation (map00190); Porphyrin and chlorophyll metabolism (map00860)

## Associated metabolites
Hydroxyethyl

## Gene Ontology
Biological process: heme O biosynthetic process
Cellular component: integral to membrane; plasma membrane
Molecular function: protoheme IX farnesyltransferase activity

## References
PMID 16482227